L-2-amino-8-hydroxyoctanoate (cpd33965) in ModelSEED biochemistry

formula C8H17NO3, charge 0, mass 175.227; SMILES [NH3+][C@@H](CCCCCCO)C(=O)[O-]; InChIKey BXWIRZWJUWLKSW-ZETCQYMHSA-N

Synonyms: L-2-amino-8-hydroxyoctanoic acid

MetaCyc CPD-17974

Consumed in:
- L-2-amino-8-hydroxyoctanoate => L-2-aminooctanedioate (rxn41089)
- L-2-amino-8-hydroxyoctanoate => 2-oxooctanoate (rxn46717)
- O2 + L-2-amino-8-hydroxyoctanoate => H2O + H+ + L-2-aminooctanedioate (rxn57302)